Automatic matches of the figure's words to Homo sapiens gene names (unchecked): AFP, FAS, CASP8, FADD

Caption: The interaction between AFP and HuR increases the accumulation of HuR in the cytoplasm and inhibits the translation of Fas mRNA, which leads to cancer cells escaping Fas/FADD mediated apoptosis and affects the chemosensitivity of HCC.
Paper: AFP promotes HCC progression by suppressing the HuR-mediated Fas/FADD apoptotic pathway. Tianke Chen, et al. Cell Death Dis. 2020 Oct;11(10):822. PMC7532541, F8
Pathway figure: AFP promotes HCC progression by suppressing the HuR-mediated Fas/FADD apoptotic pathway
